Pathway: ubiquinone biosynthesis
Organism: Dechloromonas aromatica (strain RCB)

Class: Cofactor biosynthesis

Member: 3-demethoxyubiquinol 3-hydroxylase, gene coq7 (Daro_0647), UniProt Q47IC7, EC 1.14.99.60
  a 5-methoxy-2-methyl-3-(all-trans-polyprenyl)benzene-1,4-diol + AH2 + O2 = a 3-demethylubiquinol + A + H2O [RHEA:50908]
  Cofactors: Fe cation
  Location: Cell membrane; Peripheral membrane protein
  Function: Catalyzes the hydroxylation of 2-nonaprenyl-3-methyl-6-methoxy-1,4-benzoquinol during ubiquinone biosynthesis.
  Evidence for the pathway: by sequence model
Member: 4-hydroxybenzoate octaprenyltransferase, gene ubiA (Daro_0413), UniProt Q47J11, EC 2.5.1.39
  all-trans-octaprenyl diphosphate + 4-hydroxybenzoate = 4-hydroxy-3-(all-trans-octaprenyl)benzoate + diphosphate [RHEA:27782]
  Cofactors: Mg(2+)
  Location: Cell inner membrane; Multi-pass membrane protein
  Function: Catalyzes the prenylation of para-hydroxybenzoate (PHB) with an all-trans polyprenyl group. Mediates the second step in the final reaction sequence of ubiquinone-8 (UQ-8) biosynthesis, which is the condensation of the polyisoprenoid side chain with PHB, generating the first membrane-bound Q intermediate 3-octaprenyl-4-hydroxybenzoate.
  Evidence for the pathway: by sequence model
Member: Probable chorismate pyruvate-lyase, gene ubiC (Daro_3252), UniProt Q47AZ9, EC 4.1.3.40
  chorismate = 4-hydroxybenzoate + pyruvate [RHEA:16505]
  Location: Cytoplasm
  Function: Removes the pyruvyl group from chorismate, with concomitant aromatization of the ring, to provide 4-hydroxybenzoate (4HB) for the ubiquinone pathway.
  Evidence for the pathway: by sequence model
Member: 3-octaprenyl-4-hydroxybenzoate carboxy-lyase, gene ubiD (Daro_0415), UniProt Q47J09, EC 4.1.1.98
  a 4-hydroxy-3-(all-trans-polyprenyl)benzoate + H(+) = a 2-(all-trans-polyprenyl)phenol + CO2 [RHEA:41680]
  Cofactors: prenylated FMN, Mn(2+)
  Location: Cell membrane; Peripheral membrane protein
  Function: Catalyzes the decarboxylation of 3-octaprenyl-4-hydroxy benzoate to 2-octaprenylphenol, an intermediate step in ubiquinone biosynthesis.
  Evidence for the pathway: by sequence model
Member: Ubiquinone biosynthesis O-methyltransferase, gene ubiG (Daro_1227), UniProt Q47GP8, EC 2.1.1.222, 2.1.1.64
  a 3-demethylubiquinol + S-adenosyl-L-methionine = a ubiquinol + S-adenosyl-L-homocysteine + H(+) [RHEA:44380]
  a 3-(all-trans-polyprenyl)benzene-1,2-diol + S-adenosyl-L-methionine = a 2-methoxy-6-(all-trans-polyprenyl)phenol + S-adenosyl-L-homocysteine + H(+) [RHEA:31411]
  Function: O-methyltransferase that catalyzes the 2 O-methylation steps in the ubiquinone biosynthetic pathway.
  Evidence for the pathway: by sequence model
